Organism: Mus musculus
Source: PhosphoSitePlus regulatory sites

Modified sites with a known effect (1):
- S3 phosphorylation: _____MAsFPETDFQ | function: protein stabilization; molecular association, regulation; ubiquitination | process: carcinogenesis, inhibited | protein binding: UBE1 (disrupted); UBE2D3 (disrupted); ubiquitin (disrupted) | note: inhibits ubiquitination | PMID 31160797

Protein: Trim71 (tripartite motif-containing 71)
Protein type: UBIQUITIN LIGASE; Ubiquitin conjugating system; Ubiquitin ligase
UniProt: Q1PSW8
